Organism: Streptococcus pneumoniae (strain Hungary19A-6)

Member: Ribitol-5-phosphate cytidylyltransferase, gene tarI (SPH_1387), UniProt B1IC62, EC 2.7.7.40
  D-ribitol 5-phosphate + CTP + H(+) = CDP-L-ribitol + diphosphate [RHEA:12456]
  Evidence for the pathway: by sequence model

Pathway: poly(ribitol phosphate) teichoic acid biosynthesis (cell wall biogenesis) in Streptococcus pneumoniae (strain Hungary19A-6).
